Possible Homo sapiens genes, matched automatically to the figure's text: TNF, PYY, CCK

Caption: The gut microbiota interacts with the brain through various mechanisms, including activation of the vagus nerve, production of microbial metabolites like short-chain fatty acids (SCFAs), and endocrine signaling via intestinal epithelial cells (such as I-cells releasing CCK and L-cells releasing GLP-1, PYY, and other peptides). These communication channels enable the microbiota-gut-brain axis to regulate key central physiological processes, including neurotransmission, neurogenesis, neuroinflammation, and neuroendocrine signaling, all of which are closely linked to stress responses. Disruptions in gut microbiota balance can alter these processes and may contribute to the development of stress-related disorders. The illustration was created using resources from Biorender.com
Paper: Central-peripheral neuroimmune dynamics in psychological stress and depression: insights from current research. Xiao Feng, et al. Mol Psychiatry. 2025 Jul 3;30(10). PMC12436188, F3
Pathway figure: Microbiota-gut-brain axis communication pathway
